N-acetylneuraminate degradation in Vibrio vulnificus (strain YJ016)

Class: Amino-sugar metabolism

Sub-pathway: D-fructose 6-phosphate from N-acetylneuraminate
Step 2 of 5: N-acetylmannosamine kinase, gene nanK (VVA1205), UniProt Q7MD31, EC 2.7.1.60
  an N-acyl-D-mannosamine + ATP = an N-acyl-D-mannosamine 6-phosphate + ADP + H(+) [RHEA:23832]
  Function: Catalyzes the phosphorylation of N-acetylmannosamine (ManNAc) to ManNAc-6-P.
  Evidence for the pathway: by sequence model
Step 3 of 5: N-acetylmannosamine-6-phosphate 2-epimerase, gene nanE (VVA1204), UniProt Q7MD32, EC 5.1.3.9
  an N-acyl-D-mannosamine 6-phosphate => an N-acyl-D-glucosamine 6-phosphate [RHEA:23932]
  aldehydo-N-acetyl-D-mannosamine 6-phosphate => N-acetyl-D-glucosamine 6-phosphate [RHEA:25257]
  Function: Epimerase involved in the degradation of sialic acid. Converts N-acetylmannosamine-6-phosphate (ManNAc-6-P) to N-acetylglucosamine-6-phosphate (GlcNAc-6-P).
  Evidence for the pathway: by sequence model
Step 5 of 5: Glucosamine-6-phosphate deaminase, gene nagB (VVA0028), UniProt Q7MGE1, EC 3.5.99.6
  alpha-D-glucosamine 6-phosphate + H2O = beta-D-fructose 6-phosphate + NH4(+) [RHEA:12172]
  Regulation: Allosterically activated by N-acetylglucosamine 6-phosphate (GlcNAc6P).
  Function: Catalyzes the reversible isomerization-deamination of glucosamine 6-phosphate (GlcN6P) to form fructose 6-phosphate (Fru6P) and ammonium ion.
  Evidence for the pathway: by sequence model
